# Mitochondrial trifunctional protein deficiency
KEGG disease H01352
Category: Inherited metabolic disorder, Mitochondrial disease

Mitochondrial trifunctional protein (TFP) deficiency is a rare autosomal recessive disorder that is caused by mutations in HADHA and HADHB. TFP is a multienzyme complex of the fatty acid beta-oxidation cycle. Human TFP is an octamer composed of four alpha-subunits harboring long-chain enoyl-CoA hydratase and long-chain L-3-hydroxyacyl-CoA dehydrogenase (LCHAD) and four beta-subunits encoding long-chain 3-ketoacyl-CoA thiolase (LCKAT). This disease includes a lethal neonatal phenotype with cardiomyopathy and Reye-like syndrome, an infantile hepatic phenotype with recurrent hypoketotic hypoglycemia, and a childhood or adolescent-onset neuromyopathic phenotype with peripheral neuropathy and recurrent rhabdomyolysis.

[Genes]
(MTPD1) HADHA (hydroxyacyl-CoA dehydrogenase trifunctional multienzyme complex subunit alpha)
(MTPD2) HADHB (hydroxyacyl-CoA dehydrogenase trifunctional multienzyme complex subunit beta)

[Pathways]
Fatty acid degradation (hsa00071)

[Networks]
beta-Oxidation in mitochondria (nt06020)

[Parent group]
Disorders of mitochondrial fatty-acid oxidation
Secondary hyperammonemia
Mitochondrial disease

[Subgroups]
LCHAD deficiency
LCKAT deficiency

[Classification]
Human diseases in ICD-11 classification > 05 Endocrine, nutritional or metabolic diseases > Metabolic disorders > Inborn errors of metabolism > 5C52  Inborn errors of lipid metabolism
Pathway-based classification of diseases > Lipid/glycolipid metabolism > nt06020  beta-Oxidation in mitochondria

[Cross-references]
ICD-11: 5C52.01
MeSH: C566945
OMIM: 609015 620300

[References]
Spiekerkoetter U et al. General mitochondrial trifunctional protein (TFP) deficiency as a result of either alpha- or beta-subunit mutations exhibits similar phenotypes because mutations in either subunit alter TFP complex expression and subunit turnover. Pediatr Res 55:190-6 (2004) doi:10.1203/01.PDR.0000103931.80055.06
Liewluck T et al. Mitochondrial trifunctional protein deficiency: a rare cause of adult-onset rhabdomyolysis. Muscle Nerve 48:989-91 (2013) doi:10.1002/mus.23959
Jones PM et al. Accumulation of 3-hydroxy-fatty acids in the culture medium of long-chain L-3-hydroxyacyl CoA dehydrogenase (LCHAD) and mitochondrial trifunctional protein-deficient skin fibroblasts: implications for medium chain triglyceride dietary treatment of LCHAD deficiency. Pediatr Res 53:783-7 (2003) doi:10.1203/01.PDR.0000059748.67987.1F
Ibdah JA et al. Mild trifunctional protein deficiency is associated with progressive neuropathy and myopathy and suggests a novel genotype-phenotype correlation. J Clin Invest 102:1193-9 (1998) PMID:9739053 [MTPD1]
Ushikubo S et al. Molecular characterization of mitochondrial trifunctional protein deficiency: formation of the enzyme complex is important for stabilization of both alpha- and  beta-subunits. Am J Hum Genet 58:979-88 (1996) PMID:8651282 [MTPD2]
